Copper (part 1 of 14)
Homo sapiens, Comparative Toxicogenomics Database, MeSH D003300

Copper results in increased expression of mRNA:
- CCN1, CRYAB, GCLC, IER3, KLF5, MXD1, NPPB, NR4A1, P2RY6, SRXN1, ZFAND2A (PMID 19747488)
- BBC3, LITAF, POLD1, RB1, STAT3, STMN1, TP53INP1 (PMID 16391388)
- BAX, NOS1, NOS2 (PMID 16962711)
- ATF3, NQO1 (PMID 39216545)
- CYP19A1, HSD3B2 (PMID 30641075)
- HMOX1, HSPA1A (PMID 17244614)
- MT1X, MT2A (PMID 17409696)
- TXNRD1, UCHL1 (PMID 20875833)
- APP (PMID 16627626)
- BACE1 (PMID 18583042)
- CXCL8 (PMID 12432545)
- F3 (PMID 7600656)
- GAST (PMID 24363439)
- HSD17B1 (PMID 34871762)
- MT1A (PMID 35027733)
- MT1F (PMID 2830259)
- MT1G (PMID 22971577)
- SLC40A1 (PMID 12220667)
- TNF (PMID 2107032)
- XAF1 (PMID 28507149)

Copper results in decreased expression of mRNA:
- ANGPT2, IGFBP3, MARCKS, POP7, TFPI2 (PMID 19747488)
- APOC1, APOM, G6PC1, HNF4A, LIPA (PMID 20875833)
- EI24, FOS, KRT15, MAP4, PIDD1 (PMID 16246896)
- BCL2, MXD1, TP63, TP73 (PMID 16391388)
- DNMT1, DNMT3A (PMID 34871762)
- RPL37, UBA52 (PMID 27329587)
- HOXA10 (PMID 32004626)
- LDLR (PMID 17205981)
- SHBG (PMID 19685012)
- SLC11A2 (PMID 12220667)
- SLC31A1 (PMID 18483225)

Copper results in increased expression of protein:
- APP, CCS, SOD1 (PMID 16627626)
- BAX, CDKN1A, TP53 (PMID 15880691)
- CWC22, FBN1, HSPD1 (PMID 22692975)
- CAT, HSPA5 (PMID 15836927)
- H2AX, MKI67 (PMID 35809665)
- NOS1, NOS2 (PMID 16962711)
- ATF3 (PMID 20875833)
- CASP3 (PMID 16246896)
- CXCL8 (PMID 12432545)
- HMOX1 (PMID 19888908)
- IGFBP6 (PMID 16391388)
- SLC11A2 (PMID 26067577)
- SLC31A1 (PMID 18779306)
- SLC40A1 (PMID 12220667)
- VEGFA (PMID 17339407)

Copper binds to protein:
- ATOX1, ATP7A (PMID 16873374)
- LATS1, LATS2 (PMID 35027733)
- S100A2, S100A4 (PMID 21924240)
- ALB (PMID 17274600)
- APP (PMID 17119284)
- ATP7B (PMID 16632204)
- CCS (PMID 15736924)
- CP (PMID 17242517)
- GLRX (PMID 24522867)
- HEPHL1 (PMID 20685892)
- IAPP (PMID 23793354)
- MT3 (PMID 12072966)
- PARK7 (PMID 23792957)
- PRNP (PMID 16824036)
- SCO1 (PMID 17182746)
- SOD1 (PMID 10889018)

Copper results in decreased expression of protein:
- AKT2, TRAF6, VIM, YWHAZ (PMID 22692975)
- CDKN2A, LATS2 (PMID 16246896)
- RPL37, UBA52 (PMID 27329587)
- BCL2 (PMID 16962711)
- HNF4A (PMID 20875833)
- MKI67 (PMID 32004626)
- PRL (PMID 19595304)
- SLC11A2 (PMID 12220667)
- SLC31A1 (PMID 19685012)

Copper deficiency results in decreased expression of protein:
- ATOX1, MT-CO2, CYCS, FTH1, MB, SOD1 (PMID 24708542)
- APP (PMID 14985339)
- CP (PMID 18505688)
- HEPHL1 (PMID 20685892)
- SLC31A2 (PMID 20194531)

Copper results in decreased activity of protein:
- ALAD, HMBS (PMID 19888908)
- FECH (PMID 2347080)
- GLRA1 (PMID 16842826)
- LCAT (PMID 7751820)
- MPO (PMID 15557676)
- PON1 (PMID 16112460)
- PTPN1 (PMID 20383386)
- TP53 (PMID 16246896)

Copper results in increased activity of protein:
- CP, SOD1 (PMID 10949969)
- ACO1 (PMID 16386771)
- AOC1 (PMID 12072962)
- CASP3 (PMID 25542178)
- HIF1A (PMID 17339407)
- HRG (PMID 8690451)
- MPO (PMID 15557676)

Copper affects the localization of protein:
- APLP1, APLP2 (PMID 24855651)
- AIFM1 (PMID 15880691)
- ANG (PMID 25596488)
- ATP7A (PMID 20964302)
- ATP7B (PMID 10982773)
- FOXO1 (PMID 16973122)
- SLC31A1 (PMID 12501239)

Copper affects the expression of mRNA:
- CYP11A1, CYP19A1, FSHR, HSD3B1, NR5A1, STAR (PMID 34871762)
- ANG (PMID 25596488)
- RB1 (PMID 16246896)

Copper results in increased phosphorylation of protein:
- FOXO1, FOXO4 (PMID 16973122)
- MAPK1, MAPK3 (PMID 15880691)
- ATP7B (PMID 11677246)
- MAPT (PMID 25671100)

Copper results in increased expression of:
- CXCL1, EGR1, EGR2 (PMID 24403277)
- MIR200B, MIR200C, MIR205 (PMID 30923833)

Copper affects the expression of protein:
- FSHR, NR5A1 (PMID 34871762)
- MT2A, XAF1 (PMID 28507149)
- SOD1 (PMID 15836927)
- SP3 (PMID 22172574)

Copper results in increased oxidation of protein:
- APOB (PMID 17475462)
- LPA (PMID 11681624)
- TP53 (PMID 11964141)

Copper binds to protein modified form:
- APP (PMID 21980910)
- BDNF (PMID 23135810)
- TF (PMID 21792595)

Copper results in increased secretion of protein:
- APP (PMID 16962711)
- CXCL8 (PMID 22981796)
- TNF (PMID 2107032)

Copper deficiency results in increased expression of protein:
- CCS, SLC31A1 (PMID 24708542)
- SP1 (PMID 22172574)

Copper deficiency results in decreased activity of protein:
- CP (PMID 11580917)
- IGF1 (PMID 17339407)
- SOD1 (PMID 12514262)

Copper deficiency results in decreased expression of mRNA:
- APP (PMID 14985339)
- SLC40A1 (PMID 18505688)

Copper results in decreased secretion of protein:
- IL1B, IL6 (PMID 2107032)

Copper deficiency results in increased expression of mRNA:
- SLC31A1 (PMID 18483225)
- SP1 (PMID 24132751)

Copper affects the cleavage of protein:
- APP (PMID 18248325)

Copper binds to protein alternative form:
- APP (PMID 15699049)

Copper binds to protein mutant form:
- APP (PMID 21980910)

Copper deficiency results in increased expression of protein modified form:
- APP (PMID 18248325)

Copper deficiency results in increased secretion of protein modified form:
- APP (PMID 18248325)

Copper results in increased degradation of protein modified form:
- APP (PMID 18068270)

Copper results in increased secretion of protein alternative form:
- APP (PMID 16648635)

Copper analog results in increased expression of mRNA:
- CXCL8 (PMID 23724284)

Copper results in increased activity of promoter:
- NFE2L2 (PMID 21643505)

Copper analog results in decreased expression of:
- NOS2 (PMID 22078195)

Copper results in decreased methylation of promoter:
- NR5A1 (PMID 34871762)

Copper affects the folding of protein modified form:
- PRNP (PMID 20936829)

Copper results in increased cleavage of protein:
- PRNP (PMID 19597535)

Copper analog results in increased expression of:
- PTGS2 (PMID 22078195)

Copper results in decreased stability of protein:
- SERPINE1 (PMID 21280127)

Copper results in increased degradation of protein:
- SLC31A1 (PMID 12501239)

Copper binds to mutant form:
- SOD1 (PMID 19325915)

Copper results in decreased phosphorylation of protein:
- YAP1 (PMID 35027733)

Interactions in context:
- A1BG protein binds to Copper (PMID 23896426)
- A2M protein binds to Copper (PMID 23896426)
- [NSC 689534 binds to Copper] which results in decreased expression of AADAT mRNA (PMID 20971185)
- [Disulfiram binds to Copper] which results in increased expression of AARS1 mRNA (PMID 24690739)
- [Disulfiram binds to Copper] which results in increased expression of ABCA1 mRNA (PMID 24690739)
- [NSC 689534 binds to Copper] which results in increased expression of ABCA13 mRNA (PMID 20971185)
- [Disulfiram binds to Copper] which results in increased expression of ABCA3 mRNA (PMID 24690739)
- [NSC 689534 binds to Copper] which results in increased expression of ABCA5 mRNA (PMID 20971185)
- Copper inhibits the reaction [Magnesium results in increased activity of ABCB1 protein] (PMID 2900677)
- [NSC 689534 binds to Copper] which results in decreased expression of ABCB10 mRNA (PMID 20971185)
- [Organoselenium Compounds binds to Copper] which results in increased expression of ABCC2 mRNA (PMID 25167922)
- [NSC 689534 binds to Copper] which results in increased expression of ABCC3 mRNA (PMID 20971185)
- [AP1S1 gene mutant form affects the metabolism of Copper] which results in decreased expression of ABCD3 protein (PMID 23423674)
- [NSC 689534 binds to Copper] which results in increased expression of ABCF2 mRNA (PMID 20971185)
- [Disulfiram binds to Copper] which results in increased expression of ABCG1 mRNA (PMID 24690739)
- [NSC 689534 binds to Copper] which results in decreased expression of ABHD11 mRNA (PMID 20971185)
- [NSC 689534 binds to Copper] which results in decreased expression of ABHD17C mRNA (PMID 20971185)
- [NSC 689534 binds to Copper] which results in increased expression of ABHD4 mRNA (PMID 20971185)
- [Thiosemicarbazones binds to Copper] which results in increased expression of ABL1 protein (PMID 20931265)
- [NSC 689534 binds to Copper] which results in increased expression of ABL2 mRNA (PMID 20971185)
- [Disulfiram binds to Copper] which results in increased expression of ACAD11 mRNA (PMID 24690739)
- [NSC 689534 binds to Copper] which results in decreased expression of ACAD9 mRNA (PMID 20971185)
- [NSC 689534 binds to Copper] which results in decreased expression of ACAT2 mRNA (PMID 20971185)
- [NSC 689534 binds to Copper] which results in increased expression of ACKR3 mRNA (PMID 20971185)
- [NSC 689534 binds to Copper] which results in decreased expression of ACOX2 mRNA (PMID 20971185)
- [NSC 689534 binds to Copper] which results in decreased expression of ACSL1 mRNA (PMID 20971185)
- [NSC 689534 binds to Copper] which results in decreased expression of ACSL3 mRNA (PMID 20971185)
- [NSC 689534 binds to Copper] which results in decreased expression of ACSS1 mRNA (PMID 20971185)
- [Disulfiram binds to Copper] which results in increased expression of ACSS2 mRNA (PMID 24690739)
- [Disulfiram binds to Copper] which results in increased expression of ACTA2 mRNA (PMID 24690739)
- [Chelating Agents binds to Copper] which results in decreased expression of ACTB mRNA (PMID 30911355)
- ACTG1 protein binds to Copper (PMID 15359738)
- [Chelating Agents binds to Copper] which results in decreased expression of ACTG1 mRNA (PMID 30911355)
- [NSC 689534 binds to Copper] which results in decreased expression of ACTR3 mRNA (PMID 20971185)
- ACY1 protein binds to Copper (PMID 15359738)
- [NSC 689534 binds to Copper] which results in increased expression of ACYP2 mRNA (PMID 20971185)
- [NSC 689534 binds to Copper] which results in increased expression of ADAM17 mRNA (PMID 20971185)
- [Disulfiram binds to Copper] which results in increased expression of ADAM9 mRNA (PMID 24690739)
- [Disulfiram binds to Copper] which results in decreased expression of ADAMTS1 mRNA (PMID 24690739)
- [NSC 689534 binds to Copper] which results in decreased expression of ADAMTS3 mRNA (PMID 20971185)
- [Disulfiram binds to Copper] which results in increased expression of ADARB1 mRNA (PMID 24690739)
- [Chelating Agents binds to Copper] which results in increased expression of ADCY3 mRNA (PMID 30911355)
- [Disulfiram binds to Copper] which results in increased expression of ADCY3 mRNA (PMID 24690739)
- [Chelating Agents binds to Copper] which results in increased expression of ADCY6 mRNA (PMID 31162603)
- [NSC 689534 binds to Copper] which results in increased expression of ADGRD1 mRNA (PMID 20971185)
- [Disulfiram binds to Copper] which results in increased expression of ADGRE5 mRNA (PMID 24690739)
- [NSC 689534 binds to Copper] which results in decreased expression of ADGRF1 mRNA (PMID 20971185)
- [NSC 689534 binds to Copper] which results in increased expression of ADGRF4 mRNA (PMID 20971185)
- [NSC 689534 binds to Copper] which results in increased expression of ADGRG1 mRNA (PMID 20971185)
- [NSC 689534 binds to Copper] which results in decreased expression of ADGRL1 mRNA (PMID 20971185)
- [NSC 689534 binds to Copper] which results in decreased expression of ADISSP mRNA (PMID 20971185)
- [Disulfiram binds to Copper] which results in decreased expression of ADM mRNA (PMID 24690739)
- [NSC 689534 binds to Copper] which results in increased expression of ADM mRNA (PMID 20971185)
- [NSC 689534 binds to Copper] which results in increased expression of ADPRM mRNA (PMID 20971185)
- Copper binds to and results in increased activity of ADRB2 protein (PMID 16567806)
- [NSC 689534 binds to Copper] which results in increased expression of ADTRP mRNA (PMID 20971185)
- [Disulfiram binds to Copper] which results in increased expression of AFAP1 mRNA (PMID 24690739)
- [NSC 689534 binds to Copper] which results in increased expression of AFF4 mRNA (PMID 20971185)
- AFM protein binds to Copper (PMID 23896426)
- [NSC 689534 binds to Copper] which results in increased expression of AFP mRNA (PMID 20971185)
- [NSC 689534 binds to Copper] which results in increased expression of AGA mRNA (PMID 20971185)
- [NSC 689534 binds to Copper] which results in decreased expression of AGPS mRNA (PMID 20971185)
- AGT protein binds to Copper (PMID 23896426)
- [Disulfiram binds to Copper] which results in decreased expression of AGXT mRNA (PMID 24690739)
- [NSC 689534 binds to Copper] which results in decreased expression of AHCTF1 mRNA (PMID 20971185)
- [NSC 689534 binds to Copper] which results in increased expression of AHI1 mRNA (PMID 20971185)
- [Disulfiram binds to Copper] which results in decreased expression of AHSA1 mRNA (PMID 24690739)
- AHSG protein binds to Copper (PMID 23896426)
- [NSC 689534 binds to Copper] which results in decreased expression of AIF1L mRNA (PMID 20971185)
- [Chelating Agents binds to Copper] which results in decreased expression of AIFM1 mRNA (PMID 30911355)
- [NSC 689534 binds to Copper] which results in increased expression of AIFM2 mRNA (PMID 20971185)
- [NSC 689534 binds to Copper] which results in increased expression of AJUBA mRNA (PMID 20971185)
- [NSC 689534 binds to Copper] which results in decreased expression of AK2 mRNA (PMID 20971185)
- [NSC 689534 binds to Copper] which results in decreased expression of AK5 mRNA (PMID 20971185)
- AKR1A1 protein binds to Copper (PMID 15359738)
- [Chelating Agents binds to Copper] which results in increased expression of AKR1B1 mRNA (PMID 30911355)
- [NSC 689534 binds to Copper] which results in increased expression of AKR1B1 mRNA (PMID 20971185)
- [NSC 689534 binds to Copper] which results in increased expression of AKR1B10 mRNA (PMID 20971185)
- [NSC 689534 binds to Copper] which results in increased expression of AKR1C1 mRNA (PMID 20971185)
- [NSC 689534 binds to Copper] which results in increased expression of AKR1C2 mRNA (PMID 20971185)
- [NSC 689534 binds to Copper] which results in increased expression of AKR1C3 mRNA (PMID 20971185)
- 2-(4-morpholinyl)-8-phenyl-4H-1-benzopyran-4-one inhibits the reaction [[Clioquinol co-treated with Copper] results in increased phosphorylation of AKT1 protein] (PMID 16648635)
- 2-(4-morpholinyl)-8-phenyl-4H-1-benzopyran-4-one inhibits the reaction [Copper results in increased phosphorylation of and results in increased activity of AKT1 protein] (PMID 16973122)
- [Chelating Agents binds to Copper] which results in decreased expression of AKT1 mRNA (PMID 30911355)
- [Chelating Agents binds to Copper] which results in decreased phosphorylation of AKT1 protein (PMID 30911355)
- [Clioquinol co-treated with Copper] results in increased phosphorylation of AKT1 protein (PMID 16648635)
- Copper results in increased phosphorylation of and results in increased activity of AKT1 protein (PMID 16973122)
- [Organoselenium Compounds binds to Copper] which results in decreased expression of AKT1 protein (PMID 25167922)
- Wortmannin inhibits the reaction [Copper results in increased phosphorylation of and results in increased activity of AKT1 protein] (PMID 16973122)
- [Chelating Agents binds to Copper] which results in decreased expression of AKT2 mRNA (PMID 30911355)
- ALB protein binds to Copper (PMID 11396981, 12434198, 14534351)
- ALB protein inhibits the reaction [Copper results in increased oxidation of tanespimycin analog] (PMID 18393300)
- ALB protein modified form binds to Copper (PMID 12434198)
- [triazacyclononane analog co-treated with Copper] binds to ALB protein (PMID 21429825)
- [NSC 689534 binds to Copper] which results in decreased expression of ALDH18A1 mRNA (PMID 20971185)
- ALDH1A1 protein binds to Copper (PMID 15359738)
- [NSC 689534 binds to Copper] which results in decreased expression of ALDH1A2 mRNA (PMID 20971185)
- [NSC 689534 binds to Copper] which results in decreased expression of ALDH5A1 mRNA (PMID 20971185)
- [NSC 689534 binds to Copper] which results in decreased expression of ALDH7A1 mRNA (PMID 20971185)
- [NSC 689534 binds to Copper] which results in increased expression of ALG13 mRNA (PMID 20971185)
- [NSC 689534 binds to Copper] which results in increased expression of ALG2 mRNA (PMID 20971185)
- [NSC 689534 binds to Copper] which results in decreased expression of ALKBH4 mRNA (PMID 20971185)
- [NSC 689534 binds to Copper] which results in increased expression of ALPK1 mRNA (PMID 20971185)
- [NSC 689534 binds to Copper] which results in increased expression of ALS2 mRNA (PMID 20971185)
- [NSC 689534 binds to Copper] which results in increased expression of AMOTL2 mRNA (PMID 20971185)
- [NSC 689534 binds to Copper] which results in decreased expression of ANAPC1 mRNA (PMID 20971185)
- [Chelating Agents binds to Copper] which results in increased expression of ANAPC10 mRNA (PMID 30911355)
- [Chelating Agents binds to Copper] which results in decreased expression of ANAPC11 mRNA (PMID 30911355)
- [Chelating Agents binds to Copper] which results in decreased expression of ANAPC13 mRNA (PMID 30911355)
- [Chelating Agents binds to Copper] which results in decreased expression of ANAPC2 mRNA (PMID 30911355)
- [Chelating Agents binds to Copper] which results in decreased expression of ANAPC4 mRNA (PMID 30911355)
- [Chelating Agents binds to Copper] which results in decreased expression of ANAPC5 mRNA (PMID 30911355)
- [Chelating Agents binds to Copper] which results in decreased expression of ANAPC7 mRNA (PMID 30911355)
- [Chelating Agents binds to Copper] which results in decreased expression of ANGPT1 mRNA (PMID 30911355)
- [Chelating Agents binds to Copper] which results in increased expression of ANGPT4 mRNA (PMID 30911355)
- [Disulfiram binds to Copper] which results in decreased expression of ANGPTL4 mRNA (PMID 24690739)
- [NSC 689534 binds to Copper] which results in increased expression of ANGPTL4 mRNA (PMID 20971185)
- [NSC 689534 binds to Copper] which results in decreased expression of ANKH mRNA (PMID 20971185)
- [NSC 689534 binds to Copper] which results in increased expression of ANKRD12 mRNA (PMID 20971185)
- [NSC 689534 binds to Copper] which results in increased expression of ANKRD13C-DT mRNA (PMID 20971185)
- [NSC 689534 binds to Copper] which results in increased expression of ANKRD37 mRNA (PMID 20971185)
- [NSC 689534 binds to Copper] which results in decreased expression of ANKS6 mRNA (PMID 20971185)
- [NSC 689534 binds to Copper] which results in decreased expression of ANLN mRNA (PMID 20971185)
- [NSC 689534 binds to Copper] which results in increased expression of ANO10 mRNA (PMID 20971185)
- [Disulfiram binds to Copper] which results in increased expression of ANO6 mRNA (PMID 24690739)
- [NSC 689534 binds to Copper] which results in decreased expression of ANP32A mRNA (PMID 20971185)
- ANXA1 protein binds to Copper (PMID 14534351)
- [NSC 689534 binds to Copper] which results in increased expression of ANXA3 mRNA (PMID 20971185)
- ANXA4 protein binds to Copper (PMID 14534351, 15359738)
- ANXA5 protein binds to Copper (PMID 15359738)
- [AOC1 protein binds to AOC1 protein] which binds to Copper (PMID 12072962)
- [NSC 689534 binds to Copper] which results in increased expression of AOC2 mRNA (PMID 20971185)
- [NSC 689534 binds to Copper] which results in increased expression of AOC3 mRNA (PMID 20971185)
- [NSC 689534 binds to Copper] which results in increased expression of AOX1 mRNA (PMID 20971185)
- AP1S1 gene mutant form affects the metabolism of Copper (PMID 23423674)
- [AP1S1 gene mutant form affects the metabolism of Copper] which results in decreased expression of COX2 protein (PMID 23423674)
- [AP1S1 gene mutant form affects the metabolism of Copper] which results in decreased expression of COX4I1 protein (PMID 23423674)
- [AP1S1 gene mutant form affects the metabolism of Copper] which results in decreased expression of SOD1 protein (PMID 23423674)
- AP1S1 gene mutant form inhibits the reaction [Copper affects the localization of ATP7A protein] (PMID 23423674)
- [NSC 689534 binds to Copper] which results in decreased expression of AP3M1 mRNA (PMID 20971185)
- [NSC 689534 binds to Copper] which results in increased expression of AP5Z1 mRNA (PMID 20971185)
- [Chelating Agents binds to Copper] which results in increased expression of APAF1 mRNA (PMID 30911355)
- [[Ditiocarb binds to Copper] which affects the localization of CYCS protein] promotes the reaction [[[CYCS protein binds to APAF1 protein binds to CASP9 protein] which results in increased metabolism of and results in increased activity of CASP9 protein] which results in increased activity of CASP3 protein] (PMID 22951949)
- [NSC 689534 binds to Copper] which results in decreased expression of APBA2 mRNA (PMID 20971185)
- [Disulfiram binds to Copper] which results in increased expression of APBB3 mRNA (PMID 24690739)
- [Chelating Agents binds to Copper] which results in decreased expression of APC mRNA (PMID 30911355)
- [Disulfiram binds to Copper] which results in increased expression of APCDD1L mRNA (PMID 24690739)
- APCS protein binds to Copper (PMID 23896426)
- [NSC 689534 binds to Copper] which results in decreased expression of APEH mRNA (PMID 20971185)
- APLP1 protein binds to Copper (PMID 24855651)
- APLP2 protein binds to and results in increased susceptibility to Copper (PMID 11784781)
- APLP2 protein binds to Copper (PMID 17396163, 24855651)
- APOA1 protein binds to Copper (PMID 23896426)
- APOA2 protein binds to Copper (PMID 23896426)
- APOA4 protein binds to Copper (PMID 23896426)
- alpha-Tocopherol promotes the reaction [APOB protein results in increased reduction of Copper] (PMID 11368321)
- APOB protein binds to Copper (PMID 23896426)
- APOB protein results in increased reduction of Copper (PMID 11368321)
- Ascorbic Acid promotes the reaction [Flavonoids inhibits the reaction [Copper results in increased oxidation of APOB protein]] (PMID 17475462)
- Ascorbic Acid promotes the reaction [Quercetin inhibits the reaction [Copper results in increased oxidation of APOB protein]] (PMID 17475462)
- Flavonoids inhibits the reaction [Copper results in increased oxidation of APOB protein] (PMID 17475462)
- Quercetin inhibits the reaction [Copper results in increased oxidation of APOB protein] (PMID 17475462)
- Vitamin E promotes the reaction [Flavonoids inhibits the reaction [Copper results in increased oxidation of APOB protein]] (PMID 17475462)
- Vitamin E promotes the reaction [Quercetin inhibits the reaction [Copper results in increased oxidation of APOB protein]] (PMID 17475462)
- APOC2 protein binds to Copper (PMID 23896426)
- APOC3 protein binds to Copper (PMID 23896426)
- APOD protein binds to Copper (PMID 23896426)
- APOE protein binds to Copper (PMID 23896426)
- APOH protein binds to Copper (PMID 23896426)
- 2-(2-amino-3-methoxyphenyl)-4H-1-benzopyran-4-one inhibits the reaction [[Clioquinol binds to Copper] which results in increased degradation of APP protein modified form] (PMID 18346929)
- 2-(2-amino-3-methoxyphenyl)-4H-1-benzopyran-4-one inhibits the reaction [Copper results in increased expression of APP mRNA] (PMID 18583042)
- 2-(4-morpholinyl)-8-phenyl-4H-1-benzopyran-4-one inhibits the reaction [[Clioquinol co-treated with Copper] results in decreased expression of APP protein alternative form] (PMID 16648635)
- 3-(3-chloro-4-hydroxyphenylamino)-4-(4-nitrophenyl)-1H-pyrrole-2,5-dione inhibits the reaction [Copper affects the localization of APP protein] (PMID 24610780)
- 4-((3-bromophenyl)amino)-6,7-dimethoxyquinazoline inhibits the reaction [[Clioquinol binds to Copper] which results in increased degradation of APP protein modified form] (PMID 18346929)
- APP protein binds to and results in increased reduction of Copper (PMID 11784781)
- APP protein binds to Copper (PMID 24276282, 24855651, 25835329)
- APP protein inhibits the reaction [Copper results in increased chemical synthesis of Hydrogen Peroxide] (PMID 24276282)
- APP protein inhibits the reaction [Copper results in increased oxidation of Ascorbic Acid] (PMID 24276282)
- APP protein modified form binds to Copper (PMID 16404590)
- [[APP protein modified form binds to Copper] which co-treated with Ascorbic Acid] results in increased oxidation of phosphatidylcholine hydroperoxide (PMID 17964426)
- [[[APP protein modified form binds to Copper] which co-treated with Ascorbic Acid] results in increased oxidation of phosphatidylcholine hydroperoxide] which results in increased chemical synthesis of 4-hydroxy-2-nonenal (PMID 17964426)
- [[APP protein modified form binds to Copper] which co-treated with Ascorbic Acid] results in increased oxidation of Phosphatidylcholines (PMID 17964426)
- [[[APP protein modified form binds to Copper] which co-treated with Ascorbic Acid] results in increased oxidation of Phosphatidylcholines] which results in increased chemical synthesis of phosphatidylcholine hydroperoxide (PMID 17964426)
- [APP protein modified form binds to Copper] which results in increased chemical synthesis of Hydrogen Peroxide (PMID 24276282)
- [APP protein modified form binds to Copper] which results in increased oxidation of Ascorbic Acid (PMID 24276282)
- APP protein modified form inhibits the reaction [[Copper co-treated with Ascorbic Acid] results in increased oxidation of phosphatidylcholine hydroperoxide] (PMID 17964426)
- [APP protein modified form inhibits the reaction [[Copper co-treated with Ascorbic Acid] results in increased oxidation of phosphatidylcholine hydroperoxide]] which results in increased chemical synthesis of 4-hydroxy-2-nonenal (PMID 17964426)
- APP protein modified form results in increased reduction of Copper (PMID 12572668)
- APP protein results in increased reduction of Copper (PMID 12572668)
- APP protein results in increased susceptibility to Copper (PMID 11784781)
- Bungarotoxins inhibits the reaction [Nicotine inhibits the reaction [Copper results in increased expression of APP protein]] (PMID 16627626)
- CEP-11004 inhibits the reaction [Copper results in increased expression of APP mRNA] (PMID 18583042)
- [Clioquinol binds to Copper] which results in increased degradation of APP protein modified form (PMID 18346929)
- [Clioquinol co-treated with Copper] results in decreased expression of APP protein alternative form (PMID 16648635)
- Clioquinol inhibits the reaction [Copper results in increased secretion of APP protein alternative form] (PMID 16648635)
- Copper binds to and affects the folding of APP protein (PMID 16325427)
- [Copper binds to APP protein alternative form] which results in increased oxidation of Pyrogallol (PMID 15699049)
- [Copper binds to Thiosemicarbazones analog] results in decreased abundance of [APP protein modified form binds to APP protein modified form] (PMID 19122148)
- [Copper co-treated with APP protein modified form] results in increased abundance of Reactive Oxygen Species (PMID 21706413)
- Copper promotes the reaction [APP protein binds to APP protein] (PMID 16627626)
- Copper promotes the reaction [APP protein modified form results in increased oxidation of Ascorbic Acid] (PMID 17964426)
- Copper promotes the reaction [Heparin binds to APP protein] (PMID 25835329)
- Copper results in increased phosphorylation of and affects the localization of APP protein (PMID 24610780)
- Curcumin inhibits the reaction [Copper results in increased expression of APP mRNA] (PMID 18583042)
- Deferoxamine inhibits the reaction [[[[APP protein modified form binds to Copper] which co-treated with Ascorbic Acid] results in increased oxidation of phosphatidylcholine hydroperoxide] which results in increased chemical synthesis of 4-hydroxy-2-nonenal] (PMID 17964426)
- [Disulfiram binds to Copper] which results in increased expression of APP mRNA (PMID 24690739)
- Edetic Acid inhibits the reaction [[[[APP protein modified form binds to Copper] which co-treated with Ascorbic Acid] results in increased oxidation of phosphatidylcholine hydroperoxide] which results in increased chemical synthesis of 4-hydroxy-2-nonenal] (PMID 17964426)
- Edetic Acid inhibits the reaction [[[[APP protein modified form binds to Copper] which co-treated with Ascorbic Acid] results in increased oxidation of Phosphatidylcholines] which results in increased chemical synthesis of phosphatidylcholine hydroperoxide] (PMID 17964426)
- Hydrogen Peroxide promotes the reaction [[Copper binds to APP protein alternative form] which results in increased oxidation of Pyrogallol] (PMID 15699049)
- Lithium Chloride inhibits the reaction [Copper affects the localization of APP protein] (PMID 24610780)
- Mecamylamine inhibits the reaction [Nicotine inhibits the reaction [Copper results in increased expression of APP protein]] (PMID 16627626)
- Nicotine inhibits the reaction [Copper promotes the reaction [APP protein binds to APP protein]] (PMID 16627626)
- Nicotine inhibits the reaction [Copper results in increased expression of APP mRNA] (PMID 16627626)
- Nicotine inhibits the reaction [Copper results in increased expression of APP protein] (PMID 16627626)
